MNXR136373: 1-hexadecanoyl-sn-glycerol-3-phosphate-O-acyltransferase

Reaction: 10methyl stearyoyl-ACP (MNXM3431) + 1-Acyl-sn-glycerol 3-phosphate (branched C19:0) (MNXM91355) = 1,2-sn-glycerol 3-phosphate (MNXM5402) + ACP (MNXM740696)
Not balanced or not checked.

The same reaction in each source database:
- ModelSEED rxn10628 (1-hexadecanoyl-sn-glycerol-3-phosphate-O-acyltransferase; 1-hexadecanoyl-sn-glycerol 3-phosphate O-acyltransferase; AGPAT190): 1-Acyl-sn-glycerol 3-phosphate (branched C19:0) + 10methyl stearyoyl-ACP = ACP + 1,2-sn-glycerol 3-phosphate
